PFA4 (SGD:S000005363)
GO-CAM causal activity model. Organism: Saccharomyces cerevisiae S288C.

Annotated activities:
- PFA4 acts in protein palmitoylation [mutant phenotype: PMID 16751107]
- PFA4 has palmitoyltransferase activity; input CHS3 [mutant phenotype: PMID 26224664]
- PFA4 has palmitoyltransferase activity [mutant phenotype: PMID 16818716]
- PFA4 has zinc ion binding [automatically integrated combinatorial: PMID 30358795]
Other statements:
- PFA4 (located in endoplasmic reticulum) [high throughput direct assay: PMID 26928762]